Organism: Homo sapiens

Regulation collected from pathway and interaction resources:
- TAF1 (Transcription initiation factor TFIID subunit 1) acts on [this gene product] [HPRD, PhosphoPoint, SPIKE; PMID 8700832, 16713569]
- DLX2 (Homeobox protein DLX-2) inhibits [this gene product] [Lit-BM-17, SIGNOR; PMID 9111364]
- DLX5 (Homeobox protein DLX-5) inhibits [this gene product] [SIGNOR; PMID 9111364]
- LHX2 (LIM/homeobox protein Lhx2) inhibits [this gene product] [HPRD, SIGNOR; PMID 9697309]
- CTNNB1 (Catenin beta-1) induces transcription of [this gene product] [TFactS; PMID 12095419, 15592430]
- FOXA2 (Hepatocyte nuclear factor 3-beta) induces transcription of [this gene product] [ExTRI, GOA, NTNU.Curated; PMID 22696295, 24431302]
- LMX1A (LIM homeobox transcription factor 1-alpha) induces transcription of [this gene product] [GEREDB, GOA; PMID 16439212, 19951692]
- [this gene product] ([this gene product]) represses transcription of [this gene product] [ExTRI, NTNU.Curated; PMID 10215616, 11115394]
- FOXE1 (Forkhead box protein E1) induces transcription of [this gene product] [SIGNOR, TRRUST, DoRothEA confidence D; PMID 21177256]
- LHX2 (LIM/homeobox protein Lhx2) induces transcription of [this gene product] [Pavlidis2021; PMID 25460335]
- OTX2 (Homeobox protein OTX2) induces transcription of [this gene product] [ExTRI, NTNU.Curated; PMID 17499211]
- PAX9 (Paired box protein Pax-9) induces transcription of [this gene product] [ExTRI, NTNU.Curated; PMID 24173808]
- PHOX2B (Paired mesoderm homeobox protein 2B) represses transcription of [this gene product] [TRRUST, DoRothEA confidence D; PMID 18201699]
- PRDM14 (PR domain zinc finger protein 14) regulates transcription of [this gene product] [HOCOMOCO, PAZAR, DoRothEA confidence C; PMID 20953172]
- SMAD9 (SMAD family member 9) induces transcription of [this gene product] [ExTRI, NTNU.Curated; PMID 16101586]
- Transcription factors without a cited paper, each induces transcription of [this gene product]: SP1 [TFactS]
- Binding partners, no direction known: CREBBP [HPRD, SPIKE; PMID 10215616, 11115394, 16713569]; [this gene product] [HINT, HPRD, Lit-BM-17; PMID 16002402, 9111364]; MSX2 [HPRD, Lit-BM-17; PMID 9111364]; PAX9 [HINT, HPRD; PMID 15721141, 16651263]; SP1 [HPRD, SPIKE; PMID 10215616, 16713569]

Intercellular roles and location: intracellular

Target: MSX1
Identifier: P28360
Protein name: Homeobox protein MSX-1